MNXR193071: N,N-dimethyl phenylurea N-demethylase

Reaction: formaldehyde + 3-(3,4-dichlorophenyl)-1-methylurea + 2 an oxidized ferredoxin [iron-sulfur] cluster + H2O = 2 a reduced ferredoxin [iron-sulfur] cluster + 2 H(+) + diuron + O2
Mass and charge balanced.
EC numbers: 1.14.15.38 (N,N-dimethyl phenylurea N-demethylase)

The same reaction in each source database:
- MetaCyc RXN-21362: diuron + 2 a reduced ferredoxin [iron-sulfur] cluster + dioxygen + 2 H+ => N'-(3,4-dichlorophenyl)-N-methylurea + formaldehyde + 2 an oxidized ferredoxin [iron-sulfur] cluster + H2O
